PdhR regulon
Shewanella baltica OS155, RegPrecise 3

Biological process: Pyruvate metabolism
Effector: Pyruvate
Regulator family: GntR/Others
Regulator locus tag: Sbal_3914
Regulog: PdhR - Shewanellaceae
Regulator type: Transcription factor
Regulation mode: repressor
Size: 12 genes in 5 operons
Method: comparative genomics reconstruction; positions are relative to the first gene's start codon

Regulated operons:
Operon oadG-oadA-oadB
  Site: TATTGGTAAGACCAATT at -251 (score 6.1)
  oadG (Sbal_1024): Oxaloacetate decarboxylase gamma chain (EC 4.1.1.3)
  oadA (Sbal_1025): Oxaloacetate decarboxylase alpha chain (EC 4.1.1.3)
  oadB (Sbal_1026): Oxaloacetate decarboxylase beta chain (EC 4.1.1.3)
Operon pflB-pflA
  Site: AATTGGTCTTACCAATT at -245 (score 6.4)
  pflB (Sbal_2671): Pyruvate formate-lyase (EC 2.3.1.54)
  pflA (Sbal_2672): Pyruvate formate-lyase activating enzyme (EC 1.97.1.4)
Operon aceB-aceA
  Site: GCTTGGTCAGACCAATT at -221 (score 5.7)
  aceB (Sbal_1316): Malate synthase (EC 2.3.3.9)
  aceA (Sbal_1317): Isocitrate lyase (EC 4.1.3.1)
Operon pdhR-aceE-aceF-lpdA
  Sites: AAATGGTCTGACCCCAT at -175 (score 4.4); AATTGGTAAGACCAATT at -38 (score 6.4)
  pdhR (Sbal_3914): Transcriptional repressor for pyruvate dehydrogenase complex, GntR family
  aceE (Sbal_3913): Pyruvate dehydrogenase E1 component (EC 1.2.4.1)
  aceF (Sbal_3912): Dihydrolipoamide acetyltransferase component of pyruvate dehydrogenase complex (EC 2.3.1.12)
  lpdA (Sbal_3911): Dihydrolipoamide dehydrogenase of pyruvate dehydrogenase complex (EC 1.8.1.4) @ Dihydrolipoamide dehydrogenase (EC 1.8.1.4)
Operon focA
  Site: TATTGGTAAGACCAATT at -254 (score 6.1)
  focA (Sbal_2670): formate transporter
